The outcome of transplantation is determined by cosignalling
B7-H4 Pathway in Islet Transplantation and β-Cell Replacement Therapies. Xiaojie Wang, et al. J Transplant. 2011;2011:418902. PMC3196026, F2

The outcome of transplantation is determined by cosignalling. Full T-cell activation requires two signals. The first is antigen-specific recognition of TCR and alloantigen presented on MHC. The second is costimulation which can be positive or negative. In the presence of positive cosignalling (such as with CD28), T-cell proliferation occurs. These activated T cells attack the donor graft and results in graft rejection. One the other hand, the activated T-cell response is terminated in the presence of negative co-signalling (such as with CTLA-4) which protects the graft from destruction.
